# trans-3-Chloroallyl aldehyde
KEGG compound C06613
Also called: trans-3-Chloro-2-propenal

Properties:
  Formula: C3H3ClO
  Exact mass: 89.9872
  Mol weight: 90.51

Reactions:
  trans-3-Chloro-2-propene-1-ol + NAD+ <=> trans-3-Chloroallyl aldehyde + NADH + H+ (R05233, EC 1.1.1.1)
  trans-3-Chloroallyl aldehyde + H2O <=> trans-3-Chloroacrylic acid + 2 H+ (R05237, EC 1.2.1.3)

Pathways:
  Chloroalkane and chloroalkene degradation (map00625)
  Metabolic pathways (map01100)
  Microbial metabolism in diverse environments (map01120)

Cross-references:
  PubChem: 8839
  ChEBI: 190243 28452
  NIKKAJI: J83.949C
